Protein: Mtap2 (microtubule-associated protein 2)
Species: Mus musculus
Database: PhosphoSitePlus regulatory sites
Protein type: Cytoskeletal; Motility/polarity/chemotaxis
UniProt: Q3TLQ0

Modified sites with a known effect (6):
- T268 phosphorylation: GTPSYPRtPGTPKSG | function: protein conformation | PMID 35987383
- T271 phosphorylation: SYPRTPGtPKSGILV | function: protein conformation | PMID 35987383
- S274 phosphorylation: RTPGTPKsGILVPSE | function: protein conformation | PMID 35987383
- T289 phosphorylation: KKVAIIRtPPKSPAT | function: protein conformation | PMID 35987383
- S293 phosphorylation: IIRTPPKsPATPKQL | function: protein conformation | PMID 35987383
- T296 phosphorylation: TPPKSPAtPKQLRLI | function: protein conformation | PMID 35987383
